Organism: Arabidopsis thaliana
Source: PlantGSEA

Genes (34):
ACD32.1 ALDH5F1 AT1G12760 AT1G18170 AT1G56300 AT2G25610 AT2G33830 AT2G36320 AT3G24450 AT3G59350 AT4G25160 AT4G26670 AT4G30660 AT5G14920 AT5G16170 ATM1 CHL COL9 CP29 CYCT1;3 EGY2 ELF4 emb1473 GER3 LUG
OEP16-1 OEP6 PWD SBE2.1 SCPL49 SHA1 SWEET12 THIC TOC1

Repressed regulated during the early interaction with G. cichoracearum (Table III PubmedID:18218973)

Gene set: FABRO_EARLY_INTERACTION-WITH-G.CICHORACEARUM_DN
Compatibility between plants and obligate biotrophic fungi requires fungal mechanisms for efficiently obtaining nutrients and counteracting plant defenses under conditions that are expected to induce changes in the host transcriptome. A key step in the proliferation of biotrophic fungi is haustorium differentiation. Here we analyzed global gene expression patterns in Arabidopsis thaliana leaves during the formation of haustoria by Golovinomyces cichoracearum. at this time, the endogenous levels of salicylic acid (SA) and jasmonic acid (JA) were found to be enhanced. The responses of wild-type, npr1-1, and jar1-1 plants were used to categorize the sensitivity of gene expression changes to NPR1 and JAR1, which are components of the SA and JA signaling pathways, respectively. We found that the infection process was the major source of variation, with 70 genes identified as having similarly altered expression patterns regardless of plant genotype. In addition, principal component analysis (PCA) identified genes responding both to infection and to lack of functional JAR1 (17 genes) or NPR1 (18 genes), indicating that the JA and SA signaling pathways function as secondary sources of variation. Participation of these genes in the SA or JA pathways had not been described previously. We found that some of these genes may be sensitive to the balance between the SA and JA pathways, representing novel markers for the eluciDation of cross-talk points between these signaling cascades. Conserved putative regulatory motifs were found in the promoter regions of each subset of genes. Collectively, our results indicate that gene expression changes in response to infection by obligate biotrophic fungi may support fungal nutrition by promoting alterations in host metabolism. In addition, these studies provide novel markers for the characterization of defense pathways and susceptibility features under this infection condition
Authors: Liming Lai and Xijin Ge
Collection: Literature
